Ldlrap1 (MGI:MGI:2140175)
GO-CAM causal activity model. Organism: Mus musculus.

Annotated activities:
- Ldlrap1 has clathrin binding [PMID 12221107]
- Ldlrap1 acts causally upstream of or within cholesterol homeostasis [PMID 12746448]
- Ldlrap1 has protein binding; input Ldlr [PMID 12746448]
- Ldlrap1 has signaling receptor binding [PMID 12221107]
Other statements:
- Ldlrap1 (located in early endosome) [PMID 12746448]